calcitonin gene-related peptide (8-37)
Callorhinchus milii, Comparative Toxicogenomics Database, MeSH C058636

Effects on cell and tissue processes:
- calcitonin gene-related peptide (8-37) inhibits the reaction [Nicotine results in increased vasodilation], in Aorta (PMID 17342492)
